Organism: Homo sapiens
Specific function: Growth factor of the TGF-beta superfamily that plays essential roles in many developmental processes, including neurogenesis, vascular development, angiogenesis and osteogenesis (PubMed:31363885). Acts in concert with PTHLH/PTHRP to stimulate ductal outgrowth during embryonic mammary development and to inhibit hair follicle induction (By similarity). Initiates the canonical BMP signaling cascade by associating with type I receptor BMPR1A and type II receptor BMPR2 (PubMed:25868050, PubMed:8006002). Once all three components are bound together in a complex at the cell surface, BMPR2 phosphorylates and activates BMPR1A. In turn, BMPR1A propagates signal by phosphorylating SMAD1/5/8 that travel to the nucleus and act as activators and repressors of transcription of target genes (PubMed:25868050, PubMed:29212066). Can also signal through non-canonical BMP pathways such as ERK/MAP kinase, PI3K/Akt, or SRC cascades (PubMed:31363885). For example, induces SRC phosphorylation which, in turn, activates VEGFR2, leading to an angiogenic response (PubMed:31363885).
Domains: TGF_beta (PF00019), TGFb_propeptide (PF00688)

## Pathways
Basal cell carcinoma (map05217); Cytokine-cytokine receptor interaction (map04060); Fluid shear stress and atherosclerosis (map05418); Hippo signaling pathway (map04390); Signaling pathways regulating pluripotency of stem cells (map04550); TGF-beta signaling pathway (map04350); Thyroid hormone signaling pathway (map04919)

## Associated metabolites
TGF-beta

## Gene Ontology
Biological process: cardiac muscle cell differentiation; post-embryonic development; positive regulation of cell death; positive regulation of cell proliferation; lung alveolus development; negative regulation of thymocyte apoptotic process; positive regulation of apoptotic process; post-translational protein modification; kidney development; negative regulation of cell proliferation; pituitary gland development; positive regulation of gene expression; cellular protein metabolic process; negative regulation of transcription, DNA-dependent; positive regulation of transcription, DNA-dependent; negative regulation of transcription from RNA polymerase II promoter; positive regulation of endothelial cell proliferation; ureteric bud development; negative regulation of MAP kinase activity; negative regulation of apoptotic process; branching morphogenesis of a tube; odontogenesis of dentin-containing tooth; embryonic digit morphogenesis; endochondral ossification; positive regulation of ERK1 and ERK2 cascade; embryonic hindlimb morphogenesis; positive regulation of transcription from RNA polymerase II promoter; protein localization to nucleus; osteoblast differentiation; positive regulation of epithelial cell proliferation; positive regulation of neuron differentiation; positive regulation of collagen biosynthetic process; positive regulation of protein binding; positive regulation of protein phosphorylation; endoderm development; branching involved in ureteric bud morphogenesis; erythrocyte differentiation; positive regulation of smooth muscle cell proliferation; negative regulation of cell cycle; neural tube closure; telencephalon development; positive regulation of bone mineralization; positive regulation of endothelial cell differentiation; positive regulation of endothelial cell migration; germ cell development; negative regulation of gene expression; negative regulation of mitosis; negative regulation of myoblast differentiation; membranous septum morphogenesis; smooth muscle tissue development; monocyte differentiation; chondrocyte differentiation; activation of MAPKK activity; lung morphogenesis; negative regulation of epithelial cell proliferation; hematopoietic progenitor cell differentiation; bud elongation involved in lung branching; renal system process; embryonic cranial skeleton morphogenesis; negative regulation of striated muscle tissue development; BMP signaling pathway; positive regulation of branching involved in lung morphogenesis; steroid hormone mediated signaling pathway; coronary vasculature development; positive regulation of BMP signaling pathway; positive regulation of osteoblast differentiation; negative regulation of cell death; positive regulation of epithelial to mesenchymal transition; SMAD protein signal transduction; telencephalon regionalization; neuron fate commitment; negative regulation of chondrocyte differentiation; positive regulation of pathway-restricted SMAD protein phosphorylation; aortic valve morphogenesis; anterior/posterior axis specification; cardiac septum development; outflow tract septum morphogenesis; positive regulation of SMAD protein signal transduction; common-partner SMAD protein phosphorylation; cellular response to BMP stimulus; odontogenesis; negative regulation of extrinsic apoptotic signaling pathway; negative regulation of pri-miRNA transcription by RNA polymerase II; pharyngeal arch artery morphogenesis; positive regulation of ossification; pulmonary valve morphogenesis; positive regulation of cartilage development; negative regulation of phosphorylation; type B pancreatic cell development; blood vessel endothelial cell proliferation involved in sprouting angiogenesis; BMP signaling pathway involved in heart development; BMP signaling pathway involved in heart induction; BMP signaling pathway involved in nephric duct formation; BMP signaling pathway involved in renal system segmentation; BMP signaling pathway involved in ureter morphogenesis; branching involved in prostate gland morphogenesis; bronchus development; bud dilation involved in lung branching; cloacal septation; cranial suture morphogenesis; deltoid tuberosity development; dorsal/ventral neural tube patterning; embryonic skeletal joint morphogenesis; endocardial cushion development; epithelial cell proliferation involved in lung morphogenesis; epithelial tube branching involved in lung morphogenesis; epithelial-mesenchymal cell signaling; glomerular capillary formation; glomerular visceral epithelial cell development; inner ear receptor cell differentiation; intermediate mesodermal cell differentiation; lens induction in camera-type eye; lymphoid progenitor cell differentiation; macrophage differentiation; mammary gland formation; mesenchymal cell differentiation involved in kidney development; mesenchymal cell proliferation involved in ureter development; mesenchymal cell proliferation involved in ureteric bud development; mesenchymal to epithelial transition involved in metanephros morphogenesis; mesodermal cell fate determination; mesonephros development; metanephric collecting duct development; negative regulation of branch elongation involved in ureteric bud branching by BMP signaling pathway; negative regulation of branching involved in ureteric bud morphogenesis; negative regulation of cell proliferation involved in heart morphogenesis; negative regulation of glomerular mesangial cell proliferation; negative regulation of glomerulus development; negative regulation of immature T cell proliferation in thymus; negative regulation of mesenchymal cell proliferation involved in ureter development; negative regulation of metanephric comma-shaped body morphogenesis; negative regulation of metanephric S-shaped body morphogenesis; negative regulation of prostatic bud formation; negative regulation of T cell differentiation in thymus; positive regulation of cardiac muscle fiber development; positive regulation of cardiac neural crest cell migration involved in outflow tract morphogenesis; positive regulation of cell proliferation involved in outflow tract morphogenesis; positive regulation of epidermal cell differentiation; positive regulation of kidney development; positive regulation of production of miRNAs involved in gene silencing by miRNA; pulmonary artery endothelial tube morphogenesis; regulation of branching involved in prostate gland morphogenesis; regulation of cell fate commitment; regulation of odontogenesis of dentin-containing tooth; regulation of pathway-restricted SMAD protein phosphorylation; regulation of protein import into nucleus; regulation of smooth muscle cell differentiation; secondary heart field specification; sinoatrial node development; specification of animal organ position; specification of ureteric bud anterior/posterior symmetry by BMP signaling pathway; tendon cell differentiation; trachea development; trachea formation; ureter epithelial cell differentiation; ureter smooth muscle cell differentiation
Cellular component: extracellular space; endoplasmic reticulum lumen; extracellular region
Molecular function: heparin binding; chemoattractant activity; growth factor activity; cytokine activity; BMP receptor binding; co-receptor binding

## References
PMID 15489334, PMID 3201241, PMID 15020244, PMID 26091039, PMID 18339631, PMID 9701626, PMID 7579580, PMID 8006002, PMID 25868050, PMID 29212066, PMID 31363885, PMID 12404109, PMID 18252212, PMID 19249007

Protein: Bone morphogenetic protein 4 (gene BMP4, UniProt P12644, HMDBP14532); also called BMP-4, Bone morphogenetic protein 2B, BMP-2B